Reactions of EC class 2.5.1 outside named pathways (BKMS-react) (part 2 of 2)

- alkylcobalamin dealkylase (EC 2.5.1.151): alkylcobalamin + glutathione + [cyanocobalamin reductase CblC] = cob(I)alamin-[cyanocobalamin reductase CblC] + S-alkylglutathione + H+
   note: natural substrates, generic, protein
   ids: MetaCyc RXN-19370
- glutathione transferase (EC 2.5.1.18): glutathione + fenclorim = 4-(glutathion-S-yl)-fenclorim + chloride + H+
   note: natural substrates
   ids: MetaCyc RXN-19600
- glutathione transferase (EC 2.5.1.18): glutathione + methylmercury = methylmercury-S-glutatione + H+
   note: natural substrates
   ids: MetaCyc RXN-19601
- glutathione transferase (EC 2.5.1.18): glutathione + (3Z)-hex-3-en-1-ol = 3-(glutathion-S-yl)-hexan-1-ol
   note: natural substrates
   ids: MetaCyc RXN-19626
- protein geranylgeranyltransferase type II (EC 2.5.1.60): geranylgeranyl diphosphate + protein that ends with an XXCC sequence = geranylgeranylated protein that ends with a XXCC sequence + diphosphate
   note: natural substrates, protein
   ids: MetaCyc RXN-19995
- protein geranylgeranyltransferase type II (EC 2.5.1.60): geranylgeranyl diphosphate + protein that ends with an XCXC sequence = geranylgeranylated protein that ends with a XCXC sequence + diphosphate
   note: natural substrates, protein
   ids: MetaCyc RXN-19996
- protein geranylgeranyltransferase type II (EC 2.5.1.60): geranylgeranyl diphosphate + protein that ends with an CCXX sequence = geranylgeranylated protein that ends with a CCXX sequence + diphosphate
   note: natural substrates, protein
   ids: MetaCyc RXN-19997
-  (EC 2.5.1): prenyl diphosphate + 1,4-dihydroxy-2-naphthoate = alizarin + diphosphate
   note: The reaction is unbalanced. Its is a hypothetical reaction. Multiple steps may be involved.; natural substrates
   ids: MetaCyc RXN-20060
- heme o synthase (EC 2.5.1.141): protoheme + geranylgeranyl diphosphate + H2O = ferroheme oP2 + diphosphate
   note: natural substrates
   ids: MetaCyc RXN-20645
-  (EC 2.5.1.M25): all-trans-heptaprenyl diphosphate + sn-glycerol 1-phosphate = 3-heptaprenyl-sn-glycero-1-phosphate + diphosphate
   note: natural substrates
   ids: MetaCyc RXN-21070
- homospermidine synthase (EC 2.5.1.44): putrescine + cadaverine = N-(4-aminobutyl)-cadaverine + ammonium
   note: natural substrates
   ids: MetaCyc RXN-21438
- tritrans,polycis-undecaprenyl diphosphate synthase [geranylgeranyl-diphosphate specific] (EC 2.5.1.89): geranylgeranyl diphosphate + 3-methylbut-3-en-1-yl diphosphate = tri-trans,hexa-cis-decaprenyl diphosphate + diphosphate
   note: natural substrates
   ids: MetaCyc RXN-21508
- tritrans,polycis-undecaprenyl diphosphate synthase [geranylgeranyl-diphosphate specific] (EC 2.5.1.89): geranylgeranyl diphosphate + 3-methylbut-3-en-1-yl diphosphate = tri-trans,penta-cis-nonaprenyl diphosphate + diphosphate
   note: natural substrates
   ids: MetaCyc RXN-21511
- glutathione transferase (EC 2.5.1.18): glutathione + 3-methylhexane-1,3-diol = 3-(glutathion-S-yl)-3-methylhexan-1-ol + H2O
   note: natural substrates
   ids: MetaCyc RXN-22552
-  (EC 2.5.1): S-adenosyl-L-methionine + dimethylarsinous acid = 5'-deoxy-5'-dimethylarsinoyl-adenosine + L-methionine + H+
   note: natural substrates
   ids: MetaCyc RXN-22584
-  (EC 2.5.1.M27): all-trans-polyisoprenyl diphosphate + 1,4-dihydroxy-6-naphthoate = 6-carboxy-2-demethylmenaquinol + diphosphate
   note: natural substrates, generic, polymer
   ids: MetaCyc RXN-22600
-  (EC 2.5.1.cl): S-adenosyl-L-methionine + N1-methyl-pseudouridine in rRNA = S-methyl-5'-thioadenosine + N1-methyl-N3-aminocarboxypropyl-pseudouridine in rRNA + H+
   note: cf |FRAME: EC-2.5.1.114|, and |FRAME: EC-2.5.1.108|.; natural substrates, nucleotide
   ids: MetaCyc RXN-22908
- protein geranylgeranyltransferase type I (EC 2.5.1.59): geranylgeranyl diphosphate + protein that ends with a CaaL sequence = geranylgeranylated protein that ends with a CaaL sequence + diphosphate
   note: natural substrates, protein
   ids: MetaCyc RXN-3701
- chlorophyll synthase (EC 2.5.1.62): chlorophyllide b + geranylgeranyl diphosphate + H+ = geranylgeranyl chlorophyll b + diphosphate
   note: natural substrates
   ids: MetaCyc RXN-7673
-  (EC 2.5.1): olivetolate + neryl diphosphate = cannabinerolate + diphosphate
   note: natural substrates
   ids: MetaCyc RXN-7860
-  (EC 2.5.1): di-trans, poly-cis-polyisoprenyl diphosphate + 3-methylbut-3-en-1-yl diphosphate = diphosphate + di-trans, poly-cis-polyisoprenyl diphosphate
   note: natural substrates, generic, polymer
   ids: MetaCyc UPPSYN-RXN
- N2-(2-carboxyethyl)arginine synthase (EC 2.5.1.66): D-glyceraldehyde 3-phosphate + L-lysine = N2-(2-carboxyethyl)-L-lysine + phosphate
   note: natural substrates
   ids: BRENDA BS407193
- tetratrans,hexacis-undecaprenyl-diphosphate synthase [geranylfarnesyl-diphosphate specific] (EC 2.5.1.B35): geranylfarnesyl diphosphate + 6 isopentenyl diphosphate = 6 diphosphate + tetratrans,hexacis-undecaprenyl diphosphate
   note: natural substrates
   ids: BRENDA BR51121
- tritrans,polycis-undecaprenyl diphosphate synthase [geranylgeranyl-diphosphate specific] (EC 2.5.1.89): all-trans-geranylfarnesyl diphosphate + 6 isopentenyl diphosphate = 6 diphosphate + hexatrans,tetracis-undecaprenyl diphosphate
   note: natural substrates
   ids: BRENDA BS436290
- ditrans,polycis-polyprenyl diphosphate synthase [(2E,6E)-farnesyl diphosphate specific] (EC 2.5.1.87): geranyl diphosphate + n isopentenyl diphosphate = n diphosphate + di-trans,poly-cis-polyprenyl diphosphate
   note: natural substrates, polymer
   ids: BRENDA BS407225
- rubber cis-polyprenylcistransferase (EC 2.5.1.20): cis-farnesyl diphosphate + isopentenyl diphosphate = diphosphate + a polycis-polyprenyl diphosphate longer by one C5 unit
   note: natural substrates, polymer
   ids: BRENDA BS457127
- rubber cis-polyprenylcistransferase (EC 2.5.1.20): isopentenyl diphosphate + cis-1,4-polyisoprene = diphosphate + a poly-cis-polyprenyl diphosphate longer by one C5 unit
   note: natural substrates, generic, polymer
   ids: BRENDA BS355473
- all-trans-nonaprenyl diphosphate synthase [geranyl-diphosphate specific] (EC 2.5.1.84); all-trans-nonaprenyl diphosphate synthase [geranylgeranyl-diphosphate specific] (EC 2.5.1.85); (2E,6E)-farnesyl-diphosphate all-trans-nonaprenyl diphosphate synthase (EC 2.5.1.B14): dimethylallyl diphosphate + 8 isopentenyl diphosphate = 8 diphosphate + all-trans-nonaprenyl diphosphate
   note: natural substrates
   ids: BRENDA BS409305
- 5-dimethylallyltryptophan synthase (EC 2.5.1.B31): dimethylallyl diphosphate + L-tryptophan = diphosphate + 5-(3-methylbut-2-enyl)-L-tryptophan
   note: natural substrates
   ids: BRENDA BR50672
- trans,polycis-polyprenyl diphosphate synthase [(2Z,6E)-farnesyl diphosphate specific] (EC 2.5.1.88): (2Z,6E)-farnesyl diphosphate + n isopentenyl diphosphate = n diphosphate + trans,polycis-polyprenyl diphosphate (n: 9-11)
   note: natural substrates, generic, polymer
   ids: BRENDA BR49319
- corrinoid adenosyltransferase (EC 2.5.1.17): cob(I)alamin + dATP + H2O + H+ = deoxyadenosylcobalamin + diphosphate + phosphate
   note: natural substrates
   ids: BRENDA BS386415
- 2-acylphloroglucinol 4-prenyltransferase (EC 2.5.1.136): dimethylallyl diphosphate + phlormethylbutanophenone = diphosphate + 2-methyl-1-[2,4,6-trihydroxy-3-(3-methylbut-2-en-1-yl)phenyl]butan-1-one
   note: natural substrates
   ids: BRENDA BS438325
- brevianamide F prenyltransferase (deoxybrevianamide E-forming) (EC 2.5.1.109): dimethylallyl diphosphate + cyclo-L-Trp-Xaa = diphosphate + 7-(3-methylbut-2-enyl)-cyclo-L-Trp-Xaa
   note: natural substrates
   ids: BRENDA BS436461
- (2E,6E)-farnesyl diphosphate synthase (EC 2.5.1.10): dimethylallyl diphosphate + geranyl diphosphate = diphosphate + (2E,6E)-farnesyl diphosphate
   note: natural substrates
   ids: BRENDA BS421953
- brevianamide F prenyltransferase (deoxybrevianamide E-forming) (EC 2.5.1.109): dimethylallyl diphosphate + cyclo-L-Trp-L-Trp = diphosphate + 7-(3-methylbut-2-enyl)-cyclo-L-Trp-L-Trp
   note: natural substrates
   ids: BRENDA BS436460
- 2,7-dihydroxynaphthalene 3-dimethylallyltransferase (EC 2.5.1.B25): dimethylallyl diphosphate + 2,7-dihydroxynaphthalene = diphosphate + 2,7-dihydroxy-3-dimethylallylnaphthalene
   note: natural substrates
   ids: BRENDA BR50878
- tRNA dimethylallyltransferase (EC 2.5.1.75): dimethylallyl diphosphate + adenine37 in tRNA = diphosphate + N6-dimethylallyladenine37 in tRNA
   note: natural substrates, generic, nucleotide
   ids: BRENDA BR44291
- 8-prenyltransferase (EC 2.5.1.B45): dimethylallyl diphosphate + 1,3,6,7-tetrahydroxyxanthone = diphosphate + 1,3,6,7-tetrahydroxy-8-prenylxanthone
   note: natural substrates
   ids: BRENDA BR53204
- tRNA dimethylallyltransferase (EC 2.5.1.75): dimethylallyl diphosphate + tRNATrpCCA = tRNATrpCCA containing N6-(dimethylallyl)adenosine + diphosphate
   note: natural substrates, generic, nucleotide
   ids: BRENDA BS421956
- trihydroxypterocarpan dimethylallyltransferase (EC 2.5.1.36): 2 dimethylallyl diphosphate + 2 (6aS,11aS)-3,6a,9-trihydroxypterocarpan = 2 diphosphate + (6aS,11aS)-2-dimethylallyl-3,6a,9-trihydroxypterocarpan + (6aS,11aS)-4-dimethylallyl-3,6a,9-trihydroxypterocarpan
   note: natural substrates
   ids: BRENDA BS323275
- tRNA dimethylallyltransferase (EC 2.5.1.75): dimethylallyl diphosphate + adenine37 in tRNA([Ser]Sec) = diphosphate + N6-dimethylallyladenine37 in tRNA([Ser]Sec)
   note: natural substrates, generic
   ids: BRENDA BS436459
- chrysanthemyl diphosphate synthase (EC 2.5.1.67): 6 dimethylallyl diphosphate = (R)-lavandulyl diphosphate + (R)-maconelliyl diphosphate + (1R,3R)-chyrsanthemyl diphosphate + 3 diphosphate
   note: natural substrates
   ids: BRENDA BS407209
- O-phospho-L-seryl-tRNA:Cys-tRNA synthase (EC 2.5.1.73): O-phospho-L-seryl-tRNACys + sulfate = L-cysteinyl-tRNACys + phosphate
   note: natural substrates, nucleotide
   ids: BRENDA BS386637
- dihydropteroate synthase (EC 2.5.1.15): 2-amino-4-hydroxy-6-hydroxymethyl-7,8-dihydropteridine diphosphate + sulfamethoxazole = diphosphate + dihydropterin-sulfamethoxazole
   note: natural substrates
   ids: BRENDA BS356232
- 3-geranyl-3-[(Z)-2-isocyanoethenyl]indole synthase (EC 2.5.1.146): 3-[(E)-2-isocyanoethenyl]-1H-indole + geranyl diphosphate = 2-[(2E)-3,7-dimethylocta-2,6-dien-1-yl]-3-[(Z)-2-isocyanoethenyl]-1H-indole + 3-[(2E)-3,7-dimethylocta-2,6-dien-1-yl]-3-[(Z)-2-isocyanoethenyl]-3H-indole
   note: natural substrates
   ids: BRENDA BS444168
- 6-linalyl-2-O,3-dimethylflaviolin synthase (EC 2.5.1.124): geranyl diphosphate + 2-O-methyl-3-methylflaviolin = diphosphate + (E)-7-((3,7-dimethylocta-2,6-dien-1-yl)oxy)-5-hydroxy-2-methoxy-3-methylnaphthalene-1,4-dione + 6-prenyl-2-methoxy-3-methylflaviolin
   note: natural substrates
   ids: BRENDA BS424811
- corrinoid adenosyltransferase (EC 2.5.1.17): cob(I)alamin + ITP = hypoxanthosylcobalamin + diphosphate + phosphate
   note: natural substrates
   ids: BRENDA BS386417
- protein geranylgeranyltransferase type II (EC 2.5.1.60): geranylgeranyl diphosphate + Rab protein = S-geranylgeranyl-Rab protein + diphosphate
   note: natural substrates
   ids: BRENDA BS386477
- protein geranylgeranyltransferase type I (EC 2.5.1.59): geranylgeranyl diphosphate + Ras protein = S-geranylgeranyl-Ras protein + diphosphate
   note: natural substrates
   ids: BRENDA BS410842
- protein geranylgeranyltransferase type II (EC 2.5.1.60): geranylgeranyl diphosphate + Arabidopsis thaliana RAB-ATa protein = S-geranylgeranyl-RAB GTPase + diphosphate
   note: natural substrates, generic, protein
   ids: BRENDA BS410840
- protein geranylgeranyltransferase type II (EC 2.5.1.60): geranylgeranyl diphosphate + Rab = S-geranylgeranyl-Rab + diphosphate
   note: natural substrates
   ids: BRENDA BS410841
- protein geranylgeranyltransferase type I (EC 2.5.1.59): geranylgeranyl diphosphate + Ras-CVLL = S-geranylgeranyl-Ras-CVLL + diphosphate
   note: natural substrates
   ids: BRENDA BS410843
- protein geranylgeranyltransferase type I (EC 2.5.1.59): geranylgeranyl diphosphate + Cdc42-cysteine = S-geranylgeranyl-Cdc42 + diphosphate
   note: natural substrates
   ids: BRENDA BS436471
- protein geranylgeranyltransferase type I (EC 2.5.1.59): geranylgeranyl diphosphate + Cdc420-cysteine = S-geranylgeranyl-Cdc420 + diphosphate
   note: natural substrates
   ids: BRENDA BS436472
- protein geranylgeranyltransferase type I (EC 2.5.1.59): geranylgeranyl diphosphate + K Ras-cysteine = S-geranylgeranyl-K Ras + diphosphate
   note: natural substrates
   ids: BRENDA BS436474
- protein geranylgeranyltransferase type I (EC 2.5.1.59): geranylgeranyl diphosphate + N-Ras-cysteine = S-geranylgeranyl-N-Ras + diphosphate
   note: natural substrates
   ids: BRENDA BS436475
- protein geranylgeranyltransferase type I (EC 2.5.1.59): geranylgeranyl diphosphate + Rac GTPase-cysteine = S-geranylgeranyl-Rac GTPase + diphosphate
   note: natural substrates
   ids: BRENDA BS436476
- protein geranylgeranyltransferase type I (EC 2.5.1.59): geranylgeranyl diphosphate + Rap-cysteine = S-geranylgeranyl-Rap + diphosphate
   note: natural substrates
   ids: BRENDA BS436478
- protein geranylgeranyltransferase type I (EC 2.5.1.59): geranylgeranyl diphosphate + Rap1A-cysteine = S-geranylgeranyl-Rap1A + diphosphate
   note: natural substrates
   ids: BRENDA BS436479
- protein geranylgeranyltransferase type I (EC 2.5.1.59): geranylgeranyl diphosphate + Rho GTPase-cysteine = S-geranylgeranyl-Rho GTPase + diphosphate
   note: natural substrates
   ids: BRENDA BS436480
- protein geranylgeranyltransferase type I (EC 2.5.1.59): geranylgeranyl diphosphate + Rho-cysteine = S-geranylgeranyl-Rho + diphosphate
   note: natural substrates
   ids: BRENDA BS436481
- protein geranylgeranyltransferase type I (EC 2.5.1.59): geranylgeranyl diphosphate + Rho10-cysteine = S-geranylgeranyl-Rho10 + diphosphate
   note: natural substrates
   ids: BRENDA BS436482
- protein geranylgeranyltransferase type I (EC 2.5.1.59): geranylgeranyl diphosphate + RhoA GTPase-cysteine = S-geranylgeranyl-RhoA GTPase + diphosphate
   note: natural substrates, generic
   ids: BRENDA BS436483
- protein geranylgeranyltransferase type I (EC 2.5.1.59): geranylgeranyl diphosphate + Rac-cysteine = S-geranylgeranyl-Rac + diphosphate
   note: natural substrates
   ids: BRENDA BS436477
- protein geranylgeranyltransferase type I (EC 2.5.1.59); protein geranylgeranyltransferase type II (EC 2.5.1.60): geranylgeranyl diphosphate + protein-cysteine = S-geranylgeranyl-protein + diphosphate
   note: natural substrates
   ids: BRENDA BR47382
- presqualene diphosphate synthase (EC 2.5.1.103): 2 geranylgeranyl diphosphate = lycopaoctaene + 2 diphosphate
   note: natural substrates
   ids: BRENDA BS457053
- thiamine pyridinylase (EC 2.5.1.2): thiamine + proline = 4-methyl-5-(2-hydroxyethyl)-thiazole + 1-[(4-amino-2-methylpyrimidin-5-yl)methyl]pyrrolidine-2-carboxylic acid
   note: natural substrates
   ids: BRENDA BS353790
- bacteriochlorophyll a synthase (phytyl-transferring) (EC 2.5.1.B43): phytyl diphosphate + bacteriochlorophyllide a = bacteriochlorophyll a + diphosphate
   note: natural substrates
   ids: BRENDA BR52007
- bacteriochlorophyll a synthase (EC 2.5.1.133): phytyl diphosphate + bacteriochlorophyllide a = phytyl-bacteriochlorophyllide a + diphosphate
   note: natural substrates
   ids: BRENDA BS436543
- O-phospho-L-seryl-tRNA:Cys-tRNA synthase (EC 2.5.1.73): O-phospho-L-seryl-tRNACys + sulfide = L-cysteinyl-tRNACys + phosphate
   note: natural substrates, nucleotide
   ids: BRENDA BR48871
- 4-hydroxybenzoate polyprenyltransferase (EC 2.5.1.39): decaprenyl diphosphate + 4-hydroxybenzoate = diphosphate + decaprenyl-4-hydroxybenzoate
   note: natural substrates
   ids: BRENDA BS375105
- 2-(3-amino-3-carboxypropyl)histidine synthase (EC 2.5.1.108): S-adenosyl-L-methionine + L-histidine600-[translation elongation factor 2] = S-methyl-5'-thioadenosine + 2-[(3S)-3-amino-3-carboxypropyl]-L-histidine500-[translation elongation factor 2]
   note: natural substrates, protein
   ids: BRENDA BS422061
- norspermine synthase (EC 2.5.1.126); caldopentamine synthase (EC 2.5.1.127): 2 S-adenosyl 3-(methylthio)propylamine + caldopentamine = S-methyl-5'-thioadenosine + caldoheptamine
   note: natural substrates
   ids: BRENDA BS427276
- norspermine synthase (EC 2.5.1.126); caldopentamine synthase (EC 2.5.1.127): S-adenosyl 3-(methylthio)propylamine + caldopentamine = S-methyl-5'-thioadenosine + caldohexamine
   note: natural substrates
   ids: BRENDA BS427526
- tRNAPhe (4-demethylwyosine37-C7) aminocarboxypropyltransferase (EC 2.5.1.114): S-adenosyl-L-methionine + 4-demethylwyosine37 in tRNAPhe = S-methyl-5'-thioadenosine + 7-[(3S)-(3-amino-3-carboxypropyl)-4-demethyl]wyosine37 in tRNAPhe
   note: natural substrates, nucleotide
   ids: BRENDA BS422044
- nicotianamine synthase (EC 2.5.1.43): 2 S-adenosyl-L-methionine + glutamate = 2 S-methyl-5'-thioadenosine + thermoNicotianamine + 2 H+
   note: natural substrates
   ids: BRENDA BS421800
- corrinoid adenosyltransferase (EC 2.5.1.17): cob(I)alamin + GTP + H2O + H+ = guanosylcobalamin + diphosphate + phosphate
   note: natural substrates
   ids: BRENDA BS386416
- 1,4-dihydroxy-2-naphthoate polyprenyltransferase (EC 2.5.1.74): octaprenyl diphosphate + 1,4-dihydroxy-2-naphthoate = a demethylmenaquinol + diphosphate + CO2
   note: natural substrates, generic
   ids: BRENDA BS436535
- alkylcobalamin dealkylase (EC 2.5.1.151): an alkylcobalamin + [alkylcobalamin reductase] + glutathione = cob(I)alamin-[alkylcobalamin reductase] + an S-alkylglutathione
   note: natural substrates, generic
   ids: BRENDA BS446106
- glutathione transferase (EC 2.5.1.18): harderoporphyrinogen + glutathione = harderoporphyrinogen-S-glutathione + H2O
   note: natural substrates
   ids: BRENDA BS421986
- alkylcobalamin dealkylase (EC 2.5.1.151): adenosylcob(III)alamin + [alkylcobalamin dealkylase] + glutathione = cob(I)alamin-[alkylcobalamin dealkylase] + S-adenosyl glutathione
   note: natural substrates
   ids: BRENDA BR53360
- glutathione transferase (EC 2.5.1.18): glutathione + (2Z,4E)-3-chloro-2-hydroxy-6-oxo-6-phenylhexa-2,4-dienoic acid = chloride + 3-glutathionyl-2-hydroxy-6-oxo-6-phenylhexa-2,4-dienoic acid
   note: natural substrates
   ids: BRENDA BS386484
- glutathione transferase (EC 2.5.1.18): protoporphyrinogen + glutathione = protoporphyrinogen-S-glutathione + H2O
   note: natural substrates
   ids: BRENDA BS422029
- glutathione transferase (EC 2.5.1.18): 12-oxo-phytodienoic acid + glutathione = 10-S-glutathionyl-12-oxo-phytodienoic acid + H2O
   note: natural substrates
   ids: BRENDA BS421768
- alkylcobalamin dealkylase (EC 2.5.1.151): methylcob(III)alamin + [alkylcobalamin dealkylase] + glutathione = cob(I)alamin-[alkylcobalamin dealkylase] + an S-methyl glutathione
   note: natural substrates
   ids: BRENDA BR52591
- glutathione transferase (EC 2.5.1.18): glutathione + (2E,4Z)-5-chloro-2-hydroxy-6-oxo-6-phenylhexa-2,4-dienoic acid = chloride + 5-glutathionyl-2-hydroxy-6-oxo-6-phenylhexa-2,4-dienoic acid
   note: natural substrates
   ids: BRENDA BS386483
- cysteine synthase (EC 2.5.1.47); O-phosphoserine sulfhydrylase (EC 2.5.1.65): L-cysteine + dithiothreitol = S-(2,3-hydroxy-4-thiobutyl)-L-cysteine + H2S
   note: natural substrates
   ids: BRENDA BS354314
- alkylglycerone-phosphate synthase (EC 2.5.1.26): long-chain acylglycerone 3-phosphate + long-chain alcohol = long-chain alkylglycerone 3-phosphate + long-chain carboxylate
   note: natural substrates, generic
   ids: BRENDA BR44281
- O-acetylhomoserine aminocarboxypropyltransferase (EC 2.5.1.49): o-acetyl-L-homoserine + CN- = gamma-cyano-alpha-aminobutyric acid + acetate
   note: natural substrates
   ids: BRENDA BS378717
- uracilylalanine synthase (EC 2.5.1.53): 2 O3-acetyl-L-serine + 2 uracil = 3-(uracil-1-yl)-L-alanine + 3-(uracil-3-yl)-L-alanine + 2 acetate
   note: natural substrates
   ids: BRENDA BS354962
- Rhizobium leguminosarum exopolysaccharide glucosyl ketal-pyruvate-transferase (EC 2.5.1.98): phosphoenolpyruvate + [beta-D-GlcA-(1->4)-2-O-Ac-beta-D-GlcA-(1->4)-beta-D-Glc-(1->4)-[3-O-(CH3CH(OH)CH2C(O))-4,6-CH3(COO-)C-beta-D-Gal-(1->4)-beta-D-Glc-(1->4)-beta-D-Glc-(1->4)-beta-D-Glc-(1->6)]-2(or 3)-O-Ac-alpha-D-Glc-(1->6)]n = [beta-D-GlcA-(1->4)-2-O-Ac-beta-D-GlcA-(1->4)-beta-D-Glc-(1->4)-[3-O-(CH3CH(OH)CH2C(O))-4,6-CH3(COO-)C-beta-D-Gal-(1->3)-4,6-CH3(COO-)C-beta-D-Glc-(1->4)-beta-D-Glc-(1->4)-beta-D-Glc-(1->6)]-2(or 3)-O-Ac-alpha-D-Glc-(1->6)]n + phosphate
   note: natural substrates, generic
   ids: BRENDA BR49898
- alkylglycerone-phosphate synthase (EC 2.5.1.26): more = more
   note: natural substrates, generic
   ids: BRENDA BS1440
- corrinoid adenosyltransferase EutT (EC 2.5.1.154); corrinoid adenosyltransferase (EC 2.5.1.17): a reduced flavoprotein + 2 [corrinoid adenosyltransferase]-cob(II)alamin = an oxidized flavoprotein + 2 [corrinoid adenosyltransferase]-cob(I)alamin
   note: natural substrates, generic, protein
   ids: BRENDA BR52457
- galactose-6-sulfurylase (EC 2.5.1.5): porphyran = sulfate + agarose
   note: natural substrates, generic
   ids: BRENDA BS436544
- galactose-6-sulfurylase (EC 2.5.1.5): porphyran = sulfate + porphyran containing 3,6-anhydrogalactose residues
   note: natural substrates, generic
   ids: BRENDA BS354398
- thiamine pyridinylase (EC 2.5.1.2): thiamine + hydroxyproline = 4-methyl-5-(2-hydroxyethyl)-thiazole + 1-[(4-amino-2-methylpyrimidin-5-yl)methyl]4-hydroxypyrrolidine-2-carboxylic acid
   note: natural substrates
   ids: BRENDA BS353791
-  [CysO sulfur-carrier protein]-thiocarboxylate-dependent cysteine synthase (EC 2.5.1.113): O-acetyl-L-serine + [CysO sulfur-carrier protein]-Gly-NH-CH2-C(O)SH = [CysO sulfur-carrier protein]-Gly-NH-CH2-C(O)-S-L-cysteine + acetate
   note: natural substrates
   ids: BRENDA BS424948
- corrinoid adenosyltransferase (EC 2.5.1.17): cob(I)alamin + CTP + H2O + H+ = cytosylcobalamin + diphosphate + phosphate
   note: natural substrates
   ids: BRENDA BS386414
- deoxyhypusine synthase (EC 2.5.1.46): [TveIF-5A-precursor]-lysine + spermidine = [TveIF-5A-precursor]-deoxyhypusine + propane-1,3-diamine
   note: natural substrates
   ids: BRENDA BS436581
- homospermidine synthase (spermidine-specific) (EC 2.5.1.45): putrescine + spermine = sym-homospermine + propane-1,3-diamine
   note: natural substrates
   ids: BRENDA BS370455
- presqualene diphosphate synthase (EC 2.5.1.103): 2 (2E,6E)-farnesyl diphosphate + NADPH + H+ = diphosphate + presqualene diphosphate + NADP+
   note: natural substrates
   ids: BRENDA BS440072
- corrinoid adenosyltransferase (EC 2.5.1.17): cob(I)alamin + UTP = uranylcobalamin + diphosphate + phosphate
   note: natural substrates
   ids: BRENDA BS386418
- lycopene elongase/hydratase (flavuxanthin-forming) (EC 2.5.1.149): dimethylallyl diphosphate + nonaflavuxanthin + acceptor + H2O = flavuxanthin + reduced electron acceptor + diphosphate
   note: natural substrates, generic
   ids: BRENDA BR52588
- lycopene elongase/hydratase (flavuxanthin-forming) (EC 2.5.1.149): dimethylallyl diphosphate + all-trans-lycopene + acceptor + H2O = nonaflavuxanthin + reduced electron acceptor + diphosphate
   note: natural substrates, generic
   ids: BRENDA BR52587
- corrinoid adenosyltransferase EutT (EC 2.5.1.154): 2 ATP + 2 [corrinoid adenosyltransferase]-cob(I)alamin = 2 diphosphate + 2 phosphate + 2 adenosylcob(III)alamin + 2 [corrinoid adenosyltransferase]
   note: natural substrates
   ids: BRENDA BR53364
- corrinoid adenosyltransferase (EC 2.5.1.17): 2 ATP + 2 [corrinoid adenosyltransferase]-cob(I)alamin = 2 triphosphate + 2 adenosylcob(III)alamin + 2 [corrinoid adenosyltransferase]
   note: natural substrates
   ids: BRENDA BR52458
- galactose-6-sulfurylase (EC 2.5.1.5): mu-carrageenan = sulfate + kappa-carrageenan
   note: natural substrates
   ids: BRENDA BS436512
- galactose-6-sulfurylase (EC 2.5.1.5): ni-carrageenan = sulfate + iota-carrageenan
   note: natural substrates, generic
   ids: BRENDA BS436532
- cystathionine gamma-synthase (EC 2.5.1.48): O-succinyl-L-homoserine + L-selenocysteine = selenocystathionine + succinate
   note: natural substrates
   ids: BRENDA BS375220
- corrinoid adenosyltransferase EutT (EC 2.5.1.154); corrinoid adenosyltransferase (EC 2.5.1.17): 2 cob(II)alamin + 2 [corrinoid adenosyltransferase] = 2 [corrinoid adenosyltransferase]-cob(II)alamin
   note: natural substrates
   ids: BRENDA BR52456
- geranylfarnesyl diphosphate synthase (EC 2.5.1.81): (2E,6E)-farnesyl diphosphate + 2 isopentenyl diphosphate = (2E,6E,10E,14E)-geranylfarnesyl diphosphate + 2 diphosphate
   note: natural substrates
   ids: BRENDA BS406948
- ditrans,polycis-polyprenyl diphosphate synthase [(2E,6E)-farnesyl diphosphate specific] (EC 2.5.1.87): (2E,6E)-farnesyl diphosphate + n isopentenyl diphosphate = n diphosphate + ditrans,polycis-polyprenyl diphosphate (n: 10-55)
   note: natural substrates, polymer
   ids: BRENDA BR49318
- hexaprenyl diphosphate synthase [(2E,6E)-farnesyl-diphosphate specific] (EC 2.5.1.83): (2E,6E)-farnesyl diphosphate + isopentenyl diphosphate = diphosphate + all-trans-hexaprenyl diphosphate + heptaprenyl diphosphate
   note: natural substrates
   ids: BRENDA BS457038
- ditrans,polycis-polyprenyl diphosphate synthase [(2E,6E)-farnesyl diphosphate specific] (EC 2.5.1.87): (2E,6E)-farnesyl diphosphate + 14 isopentenyl diphosphate = 14 diphosphate + di-trans,poly-cis-heptadecaprenyl diphosphate
   note: natural substrates, polymer
   ids: BRENDA BS406944
- ditrans,polycis-polyprenyl diphosphate synthase [(2E,6E)-farnesyl diphosphate specific] (EC 2.5.1.87): (2E,6E)-farnesyl diphosphate + 5 isopentenyl diphosphate = 5 diphosphate + di-trans,poly-cis-octaprenyl diphosphate
   note: natural substrates, polymer
   ids: BRENDA BS406945
- ditrans,polycis-polyprenyl diphosphate synthase [(2E,6E)-farnesyl diphosphate specific] (EC 2.5.1.87): (2E,6E)-farnesyl diphosphate + 19 isopentenyl diphosphate = 19 diphosphate + di-trans,poly-cis-docosaprenyl diphosphate
   note: natural substrates, polymer
   ids: BRENDA BS406947
- ditrans,polycis-polyprenyl diphosphate synthase [(2E,6E)-farnesyl diphosphate specific] (EC 2.5.1.87): (2E,6E)-farnesyl diphosphate + 21 isopentenyl diphosphate = 21 diphosphate + di-trans,poly-cis tetracosaprenyl diphosphate
   note: natural substrates, polymer
   ids: BRENDA BS406949
- protein farnesyltransferase (EC 2.5.1.58): (2E,6E)-farnesyl diphosphate + [H Ras]-L-cysteine = S-(2E,6E)-farnesyl-[H Ras]-L-cysteine + diphosphate
   note: natural substrates
   ids: BRENDA BS436201
- protein farnesyltransferase (EC 2.5.1.58): (2E,6E)-farnesyl diphosphate + [K Ras]-L-cysteine = S-(2E,6E)-farnesyl-[K Ras]-L-cysteine + diphosphate
   note: natural substrates
   ids: BRENDA BS436202
- protein farnesyltransferase (EC 2.5.1.58): (2E,6E)-farnesyl diphosphate + [N Ras]-L-cysteine = S-(2E,6E)-farnesyl-[N Ras]-L-cysteine + diphosphate
   note: natural substrates
   ids: BRENDA BS436203
- protein farnesyltransferase (EC 2.5.1.58): (2E,6E)-farnesyl diphosphate + [Rho]-L-cysteine = S-(2E,6E)-farnesyl-[Rho]-L-cysteine + diphosphate
   note: natural substrates
   ids: BRENDA BS436205
- corrinoid adenosyltransferase (EC 2.5.1.17): cob(I)alamin + ADP = adenosylcobalamin + diphosphate
   note: natural substrates
   ids: BRENDA BS386411
- S-sulfo-L-cysteine synthase (O-acetyl-L-serine-dependent) (EC 2.5.1.144): O-acetyl-L-serine + sulfite = L-cysteine sulfonate + acetate
   note: natural substrates
   ids: BRENDA BS458667
- adenylate dimethylallyltransferase (EC 2.5.1.27): 1-hydroxy-2-methyl-2-(E)-butenyl 4-diphosphate + AMP = diphosphate + N6-(4-hydroxy-3-methyl-2-(E)-butyl)adenosine 5'-phosphate
   note: natural substrates
   ids: BRENDA BS374969
- 2-(3-amino-3-carboxypropyl)histidine synthase (EC 2.5.1.108): 5'-deoxy-5'-(3-(3-N,N-dimethylamino)phenoxy)propyl-5'-methyl-5'-thioadenosine + a protein = 5'-deoxy-5'-(3-(3-N,N-dimethylamino)phenoxy)propyl-5'-thioadenosine + a methylated protein
   note: natural substrates
   ids: BRENDA BS457072
- 2-(3-amino-3-carboxypropyl)histidine synthase (EC 2.5.1.108): 5'-deoxy-5'-(3-phenoxy)propyl-5'-methyl-5'-thioadenosine + a protein = 5'-deoxy-5'-(3-phenoxy)propyl-5'-thioadenosine + a methylated protein
   note: natural substrates
   ids: BRENDA BS457073
- glutathione transferase (EC 2.5.1.18): brostallicin + glutathione = glutathionyl-brostallicin
   note: natural substrates
   ids: BRENDA BS407171